Pathway: L-methionine biosynthesis via de novo pathway
Organism: Bacillus thuringiensis (strain Al Hakam)

Class: Amino-acid biosynthesis

Sub-pathway: L-methionine from L-homocysteine (MetE route)
Step 1 of 1: 5-methyltetrahydropteroyltriglutamate--homocysteine methyltransferase, gene metE (BALH_3622), UniProt A0RI12, EC 2.1.1.14
  5-methyltetrahydropteroyltri-L-glutamate + L-homocysteine = tetrahydropteroyltri-L-glutamate + L-methionine [RHEA:21196]
  Cofactors: Zn(2+)
  Function: Catalyzes the transfer of a methyl group from 5-methyltetrahydrofolate to homocysteine resulting in methionine formation.
  Evidence for the pathway: by sequence model

Sub-pathway: O-acetyl-L-homoserine from L-homoserine
Step 1 of 1: Homoserine O-acetyltransferase, gene metAA (BALH_4906), UniProt A0RLI8, EC 2.3.1.31
  L-homoserine + acetyl-CoA = O-acetyl-L-homoserine + CoA [RHEA:13701]
  Location: Cytoplasm
  Evidence for the pathway: by sequence model
